SynGO synapse annotation of Osbpl2
GO-CAM causal activity model. Organism: Mus musculus.
Rationale: "The lipid transfer protein ORP2 is a cytosolic protein belonging to the family of oxysterol-binding proteins/OSBP-related proteins (ORPs)." Figure 1a: Immunofluorescence imaging of endogenous ORP2, vGlut1 and MAP2 in autaptic hippocampal neurons from mice confirmed presynaptic localization for ORP2 (gene OSBPL2). Figure 1b: ORP2 co-immunoprecipitated with Stx1A, SNAP-25, and VAPA in hippocampal neurons. Figure 1c: Immunofluorescence imaging of autaptic hippocampal neurons transduced with proteins tagged for bimolecular fluorescence complementation (BiFC) interaction showed synaptic interaction of ORP2 with syntaxin1a (STX1A) and SNAP25. Figure 3: The cholesterol transport function of ORP2 is essential for Ca2+-evoked neurotransmitter release and STP in hippocampal neurons.. Experimental description: M&M: "Primary hippocampal neurons were obtained from P0-P2 newborn mice (of either sex) and cultured on 1-3-week-old astrocyte feeding layers." antibody: Rabbit anti-ORP2, Laitinen et al.,(20) PMID:11861666 Rabbit anti-ORP2, Abcam, Cat# 96530; RRID:AB_10680375 gene nomenclature; abcam antibody links to NCBI GenBank accession NP_055650 (gene OSBPL2)
Gene products: Osbpl2

Annotated activities:
1. activity of Osbpl2 [cell-based assay, confocal microscopy, immunodetection assay: PMID 36577376]
   occurs in: presynaptic active zone cytoplasmic component (part of glutamatergic synapse (part of hippocampal formation)) [PMID 36577376]